Candidate Homo sapiens genes, from OCR of the figure and alias matching: GSK3B, CTNNB1, CAT, EIF4E, TSC1, MTOR

Caption: Simplified cartoon of potential crosstalk between activated canonical Wnt/β-catenin and mTORC1 pathways. Wnt ligand activation of Frizzled (FZD) plasma membrane receptors results in phosphorylation and inactivation of glycogen synthase kinase-3 beta (GSK3β), which can no longer phosphorylate β-catenin for destruction. β-catenin accumulates in the cytoplasm and translocates to the nucleus, where it binds with T cell factor (TCF) transcription factors and other cell-specific cofactors. The relative amount of differentiated (red circle) vs. growth (green circle) β-catenin-binding cofactors results in transcription of mRNAs for differentiation or proliferative proteins. Other signaling pathways, such as the mitogen-activated protein (MAP) kinase pathway, may alter Wnt/β-catenin/mTORC1 crosstalk.
Paper: CrossTORC and WNTegration in Disease: Focus on Lymphangioleiomyomatosis. Jilly Frances Evans, et al. Int J Mol Sci. 2021 Mar;22(5):2233. PMC7956553, Figure 3
Pathway figure: Simplified cartoon of potential crosstalk between activated canonical Wnt/Beta-catenin and mTORC1 pathways
